Alpha-mannosidase (AMS1, YGL156W, UniProt P22855); also called Alpha-D-mannoside mannohydrolase

Organism: Saccharomyces cerevisiae S288C
EC: 3.2.1.24
Location: Vacuole.
General function: Involved in catalytic activity
Specific function: Degrades free oligosaccharides in the vacuole

Pathways
Other glycan degradation (ec00511)

Metabolites
Alpha-D-Mannose; Mannotetraose; water

Gene Ontology
Function: hydrolase activity; catalytic activity; hydrolase activity, acting on glycosyl bonds; hydrolase activity, hydrolyzing O-glycosyl compounds; binding; alpha-mannosidase activity; mannosidase activity; ion binding; cation binding; metal ion binding; transition metal ion binding; zinc ion binding
Process: metabolic process; mannose metabolic process; primary metabolic process; carbohydrate metabolic process; small molecule metabolic process; alcohol metabolic process; monosaccharide metabolic process; hexose metabolic process

References
PMID 2675832, PMID 8585324, PMID 9169869, PMID 2266133, PMID 11264288, PMID 12723970, PMID 14562106